brexanolone (Homo sapiens): relations recorded in Recon X
The pairs below are inferred automatically from reactions and complexes. Any citations are for those, not for the pair itself.

brexanolone is produced from 5alpha-pregnane-3,20-dione [PMID 7382504, 12416991].
brexanolone is used to produce 5alpha-pregnane-3,20-dione [PMID 11294878, 12416991].